Pathway figure: EVs in GD and GO, and their potential as biomarkers
Paper: Extracellular vesicles in Graves’ disease and Graves’ orbitopathy: immunoregulatory mechanisms, biomarkers, and therapeutic potentials. Yuqing Chen, et al. Front Immunol. 2026 Jan 30;17(NA). PMC12901441, F2
Text mining of the figure suggests these Homo sapiens genes: GC, CHI3L1, CRP, VCAM1, IGF1R, TLR3, TLR2

Caption: Mechanisms of EVs in GD and GO, and their potential as biomarkers. Schematic of EVs sources and downstream effects in GO and GD. Thyroid-derived EVs expressing TSHR may interact with stimulatory TSHR antibodies (e.g., M22), suggesting a potential “bait” mechanism to modulate antibody bioactivity. Tears-derived exosomes carry proteins involved in inflammation and tissue remodeling (e.g., caspase-3, IL-1, IL-18, VDB, CHI3L1, CRP, MMP-9, VCAM-1), underscoring their value as non-invasive biomarkers reflecting ocular surface and orbital inflammation. Circulating exosomes rich in inflammatory cargo and miRNAs (e.g., miR-144-3p, miR-885-3p, IL-1, IL-18) interact with PBMCs; Exosomal components (including IGF-1R and potential TLR ligands) are proposed to activate the TLR2/3 signaling pathway, promoting pro-inflammatory cytokine production (e.g., IL-1β, IL-6). Cytokines released by activated PBMCs, combined with the direct uptake of EVs by OFs, jointly participate in the pathogenesis of GO by enhancing inflammation, fibrosis, extracellular matrix remodeling, and altering OFs’ GC sensitivity
